Pathway figure: RHO OF PLANTS (ROP) GUANINE NUCLEOTIDE EXCHANGE FACTORS (GEFs) drive the specificity of ROP signalling
Paper: RHO OF PLANTS signalling and the activating ROP GUANINE NUCLEOTIDE EXCHANGE FACTORS: specificity in cellular signal transduction in plants. Philipp Denninger, et al. J Exp Bot. 2024 Jun 24;75(12). PMC11194304, F3
Text mining of the figure suggests these Homo sapiens genes: TXK, ARHGEF3, TUBE1, FER, ARHGEF4, ARHGEF10, KAT5, METTL8, ITFG1, TIPRL, TNFSF14, IK, DYRK3, ARHGEF1, GABARAPL2, AKT1S1

Caption: RHO OF PLANTS (ROP) GUANINE NUCLEOTIDE EXCHANGE FACTORS (GEFs) drive the specificity of ROP signalling. Different examples in which ROPGEFs specifically activate one process but not others. The participating ROPGEFs are present simultaneously in all the cases shown, but only their specific downstream process is activated. This might depend on spatiotemporal differences or different binding properties from other components of different ROP signalling complexes. (A) Root hair initiation and tip growth are regulated by overlapping ROPs but are activated by different ROPGEFs. Polarization of ROP signalling at the root hair initiation domain is driven by ROPGEF3 and potentially ROPGEF14. Their activating receptor remains unknown, and only ROP2 and ROP4 were shown to regulate root hair initiation specifically, but it is likely that ROP6 also participates in this process. Multiple ROPGEFs regulate root hair tip growth, but a function is shown only for ROPGEF3, ROPGEF4, and ROPGEF10. The other shown ROPGEFs are expressed in root hairs, but no function is established yet. The RECEPTOR-LIKE KINASE (RLK) FERONIA (FER) regulates GEF4 and GEF10, while potential other RLKs are needed to activate all expressed GEFs. So far, no specificity of ROPGEFs to ROPs has been determined, which could help us understand the individual ROP-regulated pathways. (B) Pollen germination and pollen tube tip growth are regulated by the same ROPs but are activated by different ROPGEFs. ROPGEF8 and ROPGEF9 specifically accumulate at the pollen germination site and polarize ROP signalling. Their activating RLK still needs to be determined. During pollen tube growth, multiple RLKs are known to activate various ROPGEFs, activating the same set of ROPs. It remains to be determined if any specificities of RLKs towards ROPGEFs or ROPGEFs towards ROPs occur in activating downstream pathways. (C) The TRANSMEMBRANE KINASE (TMK) RLKs activate ROP2 and potentially ROP4 via an unknown ROPGEF to drive auxin-dependent lobe growth in pavement cells. On the other hand, FER activates ROP6 via GEF14 to restrict growth in the neck regions. It still needs to be determined which ROPGEF mediates TMK signalling, if another ROPGEF is also present in the FER-dependent pathway, and how specificity between both pathways is achieved. (D) ROPGEF1 and ROPGEF4 inhibit ABA-induced stomata closure via ROP10 and ROP10. However, their activation mechanism has yet to be discovered. On the other hand, ROPGEF2 and ROPGEF4, together with ROP2 and ROP7, inhibit PHYTOCHROME B (PHYB)-dependent stomatal opening in response to red light. PHYB directly activates ROPGEF2 to counteract its function, but it still needs to be revealed how ROPGEF4 is activated. The specificities of these co-occurring pathways still need to be determined, especially for ROPGEF4, which is part of both processes with opposite results
